Microglia and Astrocyte Function and Communication: What Do We Know in Humans?
Microglia and Astrocyte Function and Communication: What Do We Know in Humans?. Emma F. Garland, et al. Front Neurosci. 2022;16:824888. PMC8888691, F5

Known communication pathway between microglia and astrocytes in the human brain in response to disease. Receptors (underlined) and the signaling molecules (italic) are shown with the color of the arrow denoting the cell source (green = astrocytes, blue = microglia). The resulting phenotypic changes or movements are shown by gray arrows (single or triple, respectively). As microglia become activated by PAMP/DAMP signaling via TLR receptors (both blue), they become activated (gray arrow). Activated microglia release IL1β and TNFα which bind through IL1R and TNFR receptors to activate astrocytes and other microglial cells. This signaling with the addition of C1q signaling on astrocytes leads to a neurotoxic phenotype, with a loss of neuroprotective functions. Activated astrocytes release IL1β and TNFα to propagate a neuroinflammatory response. They also release ATP which binds to P2XR receptors on microglia, leading to extracellular vesicle release. Activated astrocytes and microglia may also release chemokines (CCL2–CCL5) which bind to receptors on microglia (CCR1–CCR5) and stimulate their chemotaxis toward the site of injury/pathogen. Inflammation is in part resolved by CD200 binding to CD200R on activated microglia, leading them to return to a homeostatic phenotype.

Possible Homo sapiens genes, matched automatically to the figure's text: CD200, TLR1, TLR2, TLR8, TLR6, TLR5, TLR9, TLR4, TLR3, TLR7, IL16, CCL2, CCL3, CCL5, CCL4, CCR3, CCR4, CCR2, CCR1, CCR5
Possible Mus musculus genes, matched automatically to the figure's text: Cd200, Tlr1, Tlr2, Tlr8, Tlr6, Tlr5, Tlr9, Tlr4, Tlr3, Tlr7, Il16, Ccl2, Ccl3, Ccl5, Ccl4, Ccr3, Ccr4, Ccr2, Ccr1, Ccr5
